Pathway: L-histidine biosynthesis
Organism: Crocosphaera subtropica (strain ATCC 51142 / BH68) (Cyanothece sp. (strain ATCC 51142))

Class: Amino-acid biosynthesis

Sub-pathway: L-histidine from 5-phospho-alpha-D-ribose 1-diphosphate
Step 1 of 9: ATP phosphoribosyltransferase, gene hisG (cce_4249), UniProt B1WSL8, EC 2.4.2.17
  1-(5-phospho-beta-D-ribosyl)-ATP + diphosphate = 5-phospho-alpha-D-ribose 1-diphosphate + ATP [RHEA:18473]
  Location: Cytoplasm
  Evidence for the pathway: by sequence model
Step 1 of 9: ATP phosphoribosyltransferase regulatory subunit, gene hisZ (cce_2783), UniProt B1WU69
  Location: Cytoplasm
  Function: Required for the first step of histidine biosynthesis. May allow the feedback regulation of ATP phosphoribosyltransferase activity by histidine.
  Evidence for the pathway: by sequence model
Step 4 of 9: 1-(5-phosphoribosyl)-5-[(5-phosphoribosylamino)methylideneamino] imidazole-4-carboxamide isomerase, gene hisA (cce_4140), UniProt B1WRP7, EC 5.3.1.16
  1-(5-phospho-beta-D-ribosyl)-5-[(5-phospho-beta-D-ribosylamino)methylideneamino]imidazole-4-carboxamide = 5-[(5-phospho-1-deoxy-D-ribulos-1-ylimino)methylamino]-1-(5-phospho-beta-D-ribosyl)imidazole-4-carboxamide [RHEA:15469]
  Location: Cytoplasm
  Evidence for the pathway: by sequence model
Step 7 of 9: Histidinol-phosphate aminotransferase, gene hisC (cce_3292), UniProt B1WY56, EC 2.6.1.9
  L-histidinol phosphate + 2-oxoglutarate = 3-(imidazol-4-yl)-2-oxopropyl phosphate + L-glutamate [RHEA:23744]
  Cofactors: pyridoxal 5'-phosphate
  Evidence for the pathway: by sequence model
